Evidence for Immune Response, Axonal Dysfunction and Reduced Endocytosis in the Substantia Nigra in Early Stage Parkinson’s Disease
Evidence for Immune Response, Axonal Dysfunction and Reduced Endocytosis in the Substantia Nigra in Early Stage Parkinson’s Disease. Anke A. Dijkstra, et al. PLoS One. 2015;10(6):e0128651. PMC4472235, F2

Image generated using Ingenuity pathway analysis (IPA).

Candidate Homo sapiens genes, from OCR of the figure and alias matching: INSR, PDK1, TSC1, TSC2, PC, MTOR, RHEB, EIF4B, RHO, HIF1A, EIF4E, RPS6, ELF3
Candidate Mus musculus genes, from OCR of the figure and alias matching: pma, Insr, ras, Pdk1, Tsc1, Tsc2, pc, Mtor, Rheb, Eif4b, Rho, Hif1a, Eif4e, Rps6, Elf3
